# 3-O-acetyl-4'-O-demethylpapaveroxine 4'-O-methyltransferase subunit OMT2
KEGG ortholog K23157
Symbol: OMT2
EC: 2.1.1.352

## Reactions catalysed
4'-O-Desmethyl-3-O-acetylpapaveroxine + S-Adenosyl-L-methionine <=> 3-O-Acetylpapaveroxine + S-Adenosyl-L-homocysteine (R11692)
Narcotoline + S-Adenosyl-L-methionine <=> alpha-Narcotine + S-Adenosyl-L-homocysteine (R12262)

## Pathways
Isoquinoline alkaloid biosynthesis (map00950)
Metabolic pathways (map01100)
Biosynthesis of secondary metabolites (map01110)

## Modules
Noscapine biosynthesis, (S)-reticuline => noscapine (M00946)

## Functional classification
Enzymes > 2. Transferases > 2.1  Transferring one-carbon groups > 2.1.1  Methyltransferases > 2.1.1.352  3-O-acetyl-4'-O-demethylpapaveroxine 4'-O-methyltransferase

## References
Park MR et al. Heterodimeric O-methyltransferases involved in the biosynthesis of noscapine in opium poppy. Plant J 95:252-267 (2018) doi:10.1111/tpj.13947
